Osmoregulated periplasmic glucan (OPG) biosynthesis in Bradyrhizobium diazoefficiens (strain JCM 10833 / BCRC 13528 / IAM 13628 / NBRC 14792 / USDA 110)

Class: Glycan metabolism

Member: Glucans biosynthesis protein G, gene opgG (bll8054), UniProt Q89BU4
  Location: Periplasm
  Function: Involved in the biosynthesis of osmoregulated periplasmic glucans (OPGs).
Member: Glucans biosynthesis glucosyltransferase H, gene opgH (bll8053), UniProt Q89BU5, EC 2.4.1.-
  Location: Cell inner membrane; Multi-pass membrane protein
  Function: Involved in the biosynthesis of osmoregulated periplasmic glucans (OPGs).
  Evidence for the pathway: by sequence model
